MNXR201190: reaction in the MetaNetX namespace

Reaction: 2-hydroxyoctadecanoate + O2 = 2-oxooctadecanoate + H2O2
Mass and charge balanced.
Compounds:
- 2-hydroxyoctadecanoate (MNXM1371634; chebi:76724), C18H35O3, charge -1, SMILES CCCCCCCCCCCCCCCCC(O)C(=O)[O-]
- O2 (MNXM735438; chebi:15379), O2, charge 0, SMILES O=O
- 2-oxooctadecanoate (MNXM2071; chebi:17162), C18H33O3, charge -1, SMILES CCCCCCCCCCCCCCCCC(=O)C(=O)[O-]
- H2O2 (MNXM732620; chebi:16240), H2O2, charge 0, SMILES [H]OO[H]

The same reaction in each source database:
- Rhea 68964: 2-hydroxyoctadecanoate + O2 = 2-oxooctadecanoate + H2O2
